Pathway figure: Chemoenzymatic Synthesis of Complex Phenylpropanoid Derivatives by the Botrytis cinerea Secretome and Evaluation of Their Wnt Inhibition Activity
Paper: Chemoenzymatic Synthesis of Complex Phenylpropanoid Derivatives by the Botrytis cinerea Secretome and Evaluation of Their Wnt Inhibition Activity. Robin Huber, et al. Front Plant Sci. 2021;12:805610. PMC8792767, F7

Caption: Proposed chemoenzymatic pathway for the formation of compounds 1, 3, 6, 7, 9, 17, 20, and 23 by 8-8′ phenoxy radical coupling.
